# T10B5.7, Protein T10B5.7 (Caenorhabditis elegans)

Lipid-related gene in the LIPID MAPS Proteome Database (LMP008261). Gene ID 178665. UniProt O76409.

Synonyms: CELE_T10B5.7
GO function: hydrolase activity (IEA)
GO process: lipid metabolic process (IEA)
Domains: Alpha/Beta hydrolase fold; Fungal lipase-like domain